Pathway: hydrogen sulfide biosynthesis
Organism: Aspergillus terreus (strain NIH 2624 / FGSC A1156)

Class: Sulfur metabolism

Sub-pathway: sulfite from sulfate
Step 1 of 3: Sulfate adenylyltransferase, gene met3, UniProt Q0CC19, EC 2.7.7.4
  sulfate + ATP + H(+) = adenosine 5'-phosphosulfate + diphosphate [RHEA:18133]
  Regulation: Allosterically inhibited by 3'-phosphoadenosine 5'-phosphosulfate (PAPS).
  Location: Cytoplasm
  Evidence for the pathway: by sequence model
